Candidate Homo sapiens genes, from OCR of the figure and alias matching: IL25, MYDGF, XK, NLRP1, PRKAA1, PRKAA2, PRKAB1, PRKAB2, PRKAG1, PRKAG2, PRKAG3, MAP1LC3A, GLI2, TNF, CXCL10

Caption: Schematic of the proposed intracellular mechanisms underlying IL-25-induced M2 macrophage polarization. IL-25 increased ROS production and mitochondrial complex I and complex II/III activity. Subsequently, activation of mitophagy, and then shifted M1/M2 chemokine expression via the AMPK signaling pathway in human monocyte cell line.
Paper: IL-25 Induced ROS-Mediated M2 Macrophage Polarization via AMPK-Associated Mitophagy. Mei-Lan Tsai, et al. Int J Mol Sci. 2022 Jan;23(1):3. PMC8744791, F7
Pathway figure: IL-25 Induced ROS-Mediated M2 Macrophage Polarization via AMPK-Associated Mitophagy
